Organism: Saccharomyces cerevisiae S288C
EC: 2.3.3.14

Reactions catalysed
Acetyl-CoA + Water <=> Homocitric acid + Coenzyme A

Enzyme or complex: Homocitrate synthase, mitochondrial (LYS21, UniProt Q12122)